Reaction: renierapurpurin (MNXM12879) + 2 a reduced two electron carrier (MNXM36) = beta,chi-carotene (MNXM13287) + 2 Acceptor (MNXM8975)
Not balanced or not checked.
Compounds:
- renierapurpurin (MNXM12879; metacycM:CPD-11457), C40H48, charge 0, SMILES CC1=CC=C(/C=C/C(C)=C/C=C/C(C)=C/C=C/C=C(C)/C=C/C=C(C)/C=C/C2=C(C)C(C)=C(C)C=C2)C(C)=C1C
- a reduced two electron carrier (MNXM36; metacycM:Donor-H2), H4*, charge 0, SMILES [H][*]([H])([H])[H]
- beta,chi-carotene (MNXM13287; metacycM:CPD-11456), C40H52, charge 0, SMILES CC1=CC=C(/C=C/C(C)=C/C=C/C(C)=C/C=C/C=C(C)/C=C/C=C(C)/C=C/C2=C(C)CCCC2(C)C)C(C)=C1C
- Acceptor (MNXM8975; keggC:C00028)

The same reaction in each source database:
- MetaCyc: beta,chi-carotene + 2 an oxidized electron carrier => renierapurpurin + 2 a reduced two electron carrier
- ModelSEED: 2 Acceptor + beta,chi-carotene = chi,chi-carotene + 2 Donor-H2

Names: carotenoid chi-ring synthase
EC numbers: 1.3.99.40 (carotenoid chi-ring synthase)
Source identifiers: MetaCyc RXN-10649, ModelSEED rxn40876
MetaNetX MNXR116431
